Pathway figure: Clock and mTOR pathway interconnection
Paper: Clock at the Core of Cancer Development. Sonal A. Patel, et al. Biology (Basel). 2021 Feb;10(2):150. PMC7918730, F3
Possible Homo sapiens genes, matched automatically to the figure's text: TSC2, MTOR, CLOCK, BMAL1

Caption: Clock and mTOR pathway interconnection. (A) Environmental cues such as light synchronizes the master clock in suprachiasmatic nucleus (SCN) while feeding regimen entrains the peripheral and metabolic clock. Further, peripheral and SCN clocks directly cross-talk with the metabolic clock, i.e., PI3K/Akt/mTOR. (B) mTORC1, through 4-EBP1 phosphorylation, regulates the SCN clock. In the periphery, a feedback loop is formed in which mTORC1 regulates BMAL1 activity through S6K1 mediated phosphorylation, while BMAL1 accumulation, in turn, inhibits mTOR activity. Constitutive mTORC1 activation for example, by Tsc2 inhibition, disturbs this feedback loop that could, in turn, drive uncontrolled protein synthesis, cellular growth and proliferation, thus, contributing to cancer development.
